Complex: Orexin/Hypocretin receptor type 1
Organism: Homo sapiens
Source: CORUM
Cell line: CHO cells
Purification: bioluminescence resonance energy transfer
Reference: PMID 24530395
Synonyms: HCRTR1 homodimer; OX1R homodimer
Functions: G protein-coupled receptor signaling pathway; orexin receptor activity
Drugs: Suvorexant is a dual orexin receptor antagonist for insomnia treatment. Suvorexant is highly selective for blocking the neuropeptides orexin A and orexin B through reversibly binding to type 1 (OX1R) and type 2 (OX1R) orexin receptors, respectively, resulting in the suppression of wakefulness (PMID: 36726477). Lemborexant (LEM) is a dual orexin receptor antagonist approved for the treatment of insomnia in adults. As a surmountable competitive antagonist, LEM blocks the binding of the orexin-A and orexin-B neuropeptides to their targets, orexin receptor type 1 (OX1R) and orexin receptor type 2 (OX2R). This action reversibly blocks the wake-promoting effects of orexin, thereby reducing wake and promoting sleepiness and sleep (PMID: 36749354).

Subunits (1):
- HCRTR1 (hypocretin receptor 1): Orexin/Hypocretin receptor type 1; 2 copies
